MNXR204297: reaction in the MetaNetX namespace

Reaction: chenodeoxycholoyl-CoA + glycine = glycochenodeoxycholate + CoA
Mass and charge balanced.
Compounds:
- chenodeoxycholoyl-CoA (MNXM1103837; chebi:62989), C45H70N7O19P3S, charge -4, SMILES C[C@H](CCC(=O)SCCNC(=O)CCNC(=O)[C@H](O)C(C)(C)COP(=O)([O-])OP(=O)([O-])OC[C@H]1O[C@@H](N2C=NC3=C2N=CN=C3N)[C@H](O)[C@@H]1OP(=O)([O-])[O-])[C@H]1CC[C@H]2[C@@H]3[C@H](O)C[C@@H]4C[C@H](O)CC[C@]4(C)[C@H]3CC[C@]12C
- glycine (MNXM29; chebi:57305), C2H5NO2, charge 0, SMILES [NH3+]CC(=O)[O-]
- glycochenodeoxycholate (MNXM1560588; vmhM:dgchol), C26H43NO5, charge 0, SMILES C[C@H](CCC(O)=NCC(=O)O)[C@H]1CC[C@H]2C3[C@H](O)C[C@@H]4C[C@H](O)CCC4(C)[C@H]3CCC12C
- CoA (MNXM727276; chebi:57287), C21H32N7O16P3S, charge -4, SMILES CC(C)(COP(=O)([O-])OP(=O)([O-])OC[C@H]1O[C@@H](N2C=NC3=C2N=CN=C3N)[C@H](O)[C@@H]1OP(=O)([O-])[O-])[C@@H](O)C(=O)NCCC(=O)NCCS

The same reaction in each source database:
- VMH BAAT3x: Glycine + Chenodeoxyglycocholoyl-CoA => Coenzyme A + glycochenodeoxycholate
- VMH BAAT4x: Glycine + chenodeoxycholoyl coenzyme a => Coenzyme A + glycochenodeoxycholate
- VMH r0797: Glycine + chenodeoxycholoyl coenzyme a => Coenzyme A + glycochenodeoxycholate
